Regulated entity: MTA3
Type: protein
Organism: Homo sapiens
Identifier: Q9BTC8
Protein name: Metastasis-associated protein MTA3

Curated causal relations that act on it:
MTA1 (Metastasis-associated protein MTA1) represses the expression of MTA3 by transcriptional regulation (indirect).
  Evidence (PMID 18719363; Homo sapiens): MTA1 overexpression resulted in downregulation of E-cadherin and MTA3 expression and enhanced expression of the transcriptional repressors SNAIL and SLUG.